MNXR194703: reaction in the MetaNetX namespace

Reaction: L-histidyl-[protein] + S-adenosyl-L-methionine = S-adenosyl-L-homocysteine + N(pros)-methyl-L-histidyl-[protein]
Not balanced or not checked.
Compounds:
- L-histidyl-[protein] (MNXM1091306; rheaG:9745)
- S-adenosyl-L-methionine (MNXM1363767; chebi:59789), C15H23N6O5S, charge 1, SMILES C[S+](CC[C@H]([NH3+])C(=O)[O-])C[C@H]1O[C@@H](N2C=NC3=C2N=CN=C3N)[C@H](O)[C@@H]1O
- S-adenosyl-L-homocysteine (MNXM1102167; chebi:57856), C14H20N6O5S, charge 0, SMILES NC1=NC=NC2=C1N=CN2[C@@H]1O[C@H](CSCC[C@H]([NH3+])C(=O)[O-])[C@@H](O)[C@H]1O
- N(pros)-methyl-L-histidyl-[protein] (MNXM1135071; rheaG:17184)

The same reaction in each source database:
- Rhea 67076: L-histidyl-[protein] + S-adenosyl-L-methionine = N(pros)-methyl-L-histidyl-[protein] + S-adenosyl-L-homocysteine + H(+)
